Reaction: 6 H+ + 2 H2O + Bilirubin beta-diglucuronide <-> 2 D-Glucuronate + D-Urobilinogen (SABIO-RK)